MNXR188086: L ectoine transport via ABC system periplasm

Reaction: L-ectoine [side 1] + H(+) [side 1] + ADP [side 1] + phosphate [side 1] = L-ectoine [side 2] + ATP [side 1] + H2O [side 1]
Mass and charge balanced. Transport between compartments.
Compounds:
- L-ectoine (MNXM1101175; chebi:58515), C6H10N2O2, charge 0, SMILES CC1=[NH+][C@H](C(=O)[O-])CCN1
- H(+) (MNXM1; mnx:PROTON), H, charge 1, SMILES [H+]
- ADP (MNXM40333; chebi:456216), C10H12N5O10P2, charge -3, SMILES NC1=NC=NC2=C1N=CN2[C@@H]1O[C@H](COP(=O)([O-])OP(=O)([O-])[O-])[C@@H](O)[C@H]1O
- phosphate (MNXM9; chebi:43474), HO4P, charge -2, SMILES [H]OP(=O)([O-])[O-]
- ATP (MNXM3; chebi:30616), C10H12N5O13P3, charge -4, SMILES NC1=NC=NC2=C1N=CN2[C@@H]1O[C@H](COP(=O)([O-])OP(=O)([O-])OP(=O)([O-])[O-])[C@@H](O)[C@H]1O
- H2O (WATER; mnx:WATER), H2O, charge 0, SMILES [H]O[H]

The same reaction in each source database:
- BiGG ECTOabcpp (L ectoine transport via ABC system periplasm): ADP C10H12N5O10P2 [cytosol] + H+ [cytosol] + Phosphate [cytosol] + L Ectoine [cytosol] = ATP C10H12N5O13P3 [cytosol] + H2O H2O [cytosol] + L Ectoine [periplasm]
- ModelSEED rxn05550 (ecotine transport in via ABC system; ECTOINEabc): H2O [inside] + ATP [inside] + Ectoine [outside] = ADP [inside] + Phosphate [inside] + H+ [inside] + Ectoine [inside]
